Type: synthetic organic

Targets:
- dihydroorotate dehydrogenase (quinone) [DHODH] (inhibitor, binding; pKd 7.7; human; PMID 32754890)
- dihydroorotate dehydrogenase (quinone) [DHODH] (inhibitor, inhibition; pIC50 7.5; human; PMID 32754890)

Ligand: S312